Curated chemical-gene interactions, Comparative Toxicogenomics Database
Organism: Rattus norvegicus

Effects on cell and tissue processes:
- the compound results in decreased cholesterol biosynthetic process, in Lens, Crystalline, Cells, Cultured (PMID 34890705)
- [the compound results in decreased cholesterol biosynthetic process] which results in decreased abundance of Cholesterol, in Lens, Crystalline, Cells, Cultured (PMID 34890705)
- the compound affects glutathione metabolic process, in Lens, Crystalline, Cells, Cultured (PMID 34890705)
- [the compound affects glutathione metabolic process] which results in decreased abundance of Glutathione, in Lens, Crystalline, Cells, Cultured (PMID 34890705)
- the compound affects maintenance of lens transparency, in Lens, Crystalline, Cells, Cultured (PMID 34890705)

Compound: amorolfine (MeSH C038974)
